Borrelidin biosynthetic gene cluster (DoBISCUIT) (part 1 of 2)

Organism: Streptomyces parvulus; strain Tü4055

Genes, in cluster order
- Borre_00010 (AJ580915 2-313, +): hypothetical protein(fragment). 5.4 hypothetical protein
- Borre_00020 (AJ580915 501-3107, +): hypothetical protein. 5.4 hypothetical protein
  note: ORFB2
  PMID 15112998: Biosynthesis of the angiogenesis inhibitor borrelidin by Streptomyces parvulus Tu4055: cluster analysis and assignment of functions. (Chem Biol. , 2004) Curator's comment: Borrelidin生合成gene clusterのクローニング。 orfB2: closest similar to hypo borrelidin生合成に必要な機能や役割をもつタンパクに類似性がない、またはputative functionsがborrelidin生合成のために必要かわからないもの。
- Borre_00030 (AJ580915 3810-3172, -): hypothetical protein. 5.4 hypothetical protein
  note: ORFB3
  PMID 15112998: Biosynthesis of the angiogenesis inhibitor borrelidin by Streptomyces parvulus Tu4055: cluster analysis and assignment of functions. (Chem Biol. , 2004) Curator's comment: Borrelidin生合成gene clusterのクローニング。 orfB3: closest similar to hypo borrelidin非産生であるS.coelicolorのタンパクに明らかな類似があるが、遺伝子配置は異なる。
- Borre_00040 (AJ580915 4924-3935, -): putative AraC family transcriptional regulator. 4.1 transcriptional regulator
  note: ORFB4
  PMID 15112998: Biosynthesis of the angiogenesis inhibitor borrelidin by Streptomyces parvulus Tu4055: cluster analysis and assignment of functions. (Chem Biol. , 2004) Curator's comment: Borrelidin生合成gene clusterのクローニング。 orfB4: closest similar to probable AraC transcriptional regulator borrelidin非産生であるS.coelicolorのタンパクに明らかな類似があるが、遺伝子配置は異なる。 Family/Domain FD IPR018060 Curator's comment: [IPR018060] Helix-turn-helix, AraC domain (Domain) function; sequence-specific DNA binding, transcription factor activity
- Borre_00050 (AJ580915 5123-5953, +): putative non-heme haloperoxidase. 5.1 general function; EC 1.11.1.-
  note: ORFB5
  PMID 15112998: Biosynthesis of the angiogenesis inhibitor borrelidin by Streptomyces parvulus Tu4055: cluster analysis and assignment of functions. (Chem Biol. , 2004) Curator's comment: Borrelidin生合成gene clusterのクローニング。 orfB5: closest similar to nonheme chloroperoxidase borrelidin非産生であるS.coelicolorのタンパクに明らかな類似があるが、遺伝子配置は異なるもの。 Related Reference ACC P49323 PmId PMID 8157602: Chloroperoxidase from Streptomyces lividans: isolation and characterization of the enzyme and the corresponding gene. (J Bacteriol. , 1994) PMID 9642069: Structural investigation of the cofactor-free chloroperoxidases. (J Mol Biol. , 1998) Curator's comment: 3rd, 89%, 1e-142 Streptomyces lividans_cpo Non-heme chloroperoxidase(EC 1.11.1.10) TK64_chloroperoxidase cpo(EC1.11.1.10). non-metal, homodimer。構造解析済。 活性はchloridationだが、いくつかの基質(indole等)に対してはbrominate可能。
- Borre_00060 (AJ580915 6518-5961, -): hypothetical protein. 5.4 hypothetical protein
  note: ORFB6
  PMID 15112998: Biosynthesis of the angiogenesis inhibitor borrelidin by Streptomyces parvulus Tu4055: cluster analysis and assignment of functions. (Chem Biol. , 2004) Curator's comment: Borrelidin生合成gene clusterのクローニング。 orfB6: closest similar to hypo borrelidin非産生であるS.coelicolorのタンパクに明らかな類似があるが、遺伝子配置は異なる。
- Borre_00070 (AJ580915 6567-7538, +): hypothetical protein. 5.4 hypothetical protein
  note: ORFB7
  PMID 15112998: Biosynthesis of the angiogenesis inhibitor borrelidin by Streptomyces parvulus Tu4055: cluster analysis and assignment of functions. (Chem Biol. , 2004) Curator's comment: Borrelidin生合成gene clusterのクローニング。 orfB7: closest similar to hypo borrelidin非産生であるS.coelicolorのタンパクに明らかな類似があるが、遺伝子配置は異なるもの。
- borB (Borre_00080, AJ580915 8397-7603, -): putative type II thioesterase. type II thioesterase; 1.4 Other
  PMID 15112998: Biosynthesis of the angiogenesis inhibitor borrelidin by Streptomyces parvulus Tu4055: cluster analysis and assignment of functions. (Chem Biol. , 2004) Curator's comment: Borrelidin生合成gene clusterのクローニング。 borB: type II thioesterase borBの破壊でborrelidin産生は25%減少。
- borC (Borre_00090, AJ580915 9194-8397, -): putative oxidoreductase. trans-1,2-CPDA; 2.2 modification addition of starter unit
  PMID 15112998: Biosynthesis of the angiogenesis inhibitor borrelidin by Streptomyces parvulus Tu4055: cluster analysis and assignment of functions. (Chem Biol. , 2004) Curator's comment: Borrelidin生合成gene clusterのクローニング。 borC: starter unit biosynthesis closest similar to 2,5-dichloro-2,5-cyclohexadiene-1,4-diol dehydrogenase borC insertional inactivation mutantはborrelidin産生が消滅。 borrelidin starter unitであるtrans-cyclopentane (1R,2R)-dicarboxylic acid (trans-1,2-CPDA)添加でborrelidin産生は回復し、wildよりも増えたりする。 よって、BorCはtrans-1,2-CPDA生合成に必須である。 trans-1,2-CPDA生合成経路において、BorC or BorDのどちらかがC2でketo基をhydroxyl基に還元すると考えられる。 Related Reference ACC Q9LBG2 PmId PMID 11388460: Cloning, sequence analysis, and expression in Escherichia coli of the gene encoding monovalent cation-activated levodione reductase from Corynebacterium aquaticum M-13. (Biosci Biotechnol Biochem. , 2001) PMID 10508066: Purification and characterization of monovalent cation-activated levodione reductase from Corynebacterium aquaticum M-13. (Appl Environ Microbiol. , 1999) PMID 12621044: The crystal structure and stereospecificity of levodione reductase from Corynebacterium aquaticum M-13. (J Biol Chem. , 2003) Curator's comment: 172nd(Q9LBG2) 38%, 1e-39 Leifsonia aquatica (Corynebacterium aquaticum)_lvr Levodione reductase(EC 1.1.1.-) chain alcohol dehydrogenase/reductase(SDR)と相同性が良かった(Id=31%)lvrを大腸菌にクローニング。酵素精製し活性測定、結晶構造解析をおこなっている。
- borD (Borre_00100, AJ580915 9996-9244, -): putative oxidoreductase. trans-1,2-CPDA; 2.2 modification addition of starter unit
  PMID 15112998: Biosynthesis of the angiogenesis inhibitor borrelidin by Streptomyces parvulus Tu4055: cluster analysis and assignment of functions. (Chem Biol. , 2004) Curator's comment: Borrelidin生合成gene clusterのクローニング。 borD: starter unit biosynthesis closest similar to 3-oxoacyl-ACP reductase FabG borD insertional inactivation mutantはborrelidin産生が消滅。 borrelidin starter unitであるtrans-cyclopentane (1R,2R)-dicarboxylic acid (trans-1,2-CPDA)添加でborrelidin産生は回復し、wildよりも増えたりする。 よって、BorDはtrans-1,2-CPDA生合成に必須である。 trans-1,2-CPDA生合成経路において、BorC or BorDのどちらかがC2でketo基をhydroxyl基に還元すると考えられる。 Related Reference ACC P0AEK2 PmId PMID 1556094: The gene encoding Escherichia coli acyl carrier protein lies within a cluster of fatty acid biosynthetic genes. (J Biol Chem. , 1992) PMID 11669613: Structure of beta-ketoacyl-[acyl carrier protein] reductase from Escherichia coli: negative cooperativity and its structural basis. (Biochemistry. , 2001) Curator's comment: 76th(P0AEK2) 35%, 8e-29 E.coli_fabG 3-oxoacyl-[acyl-carrier-protein] reductase(EC 1.1.1.100) (3R)-3-hydroxyacyl-[acyl-carrier-protein] + NADP+ = 3-oxoacyl-[acyl-carrier-protein] + NADPH. -- [PMID: 1556094](1992) acpP-fabD のクローニングとシークエンス, cotranscriprion確認。 -- [PMID: 11669613](2001) FabGの結晶構造解析。 FabGはNADPHのnegative cooperative bindingを示す。この効果はACPの存在によって拡大される。
- borE (Borre_00110, AJ580915 11165-9993, -): putative cyclase. trans-1,2-CPDA; 2.2 modification addition of starter unit
  PMID 15112998: Biosynthesis of the angiogenesis inhibitor borrelidin by Streptomyces parvulus Tu4055: cluster analysis and assignment of functions. (Chem Biol. , 2004) Curator's comment: Borrelidin生合成gene clusterのクローニング。 borE: starter unit biosynthesis closest similar to O-succinylbenzoate-CoA synthase borE insertional inactivation mutantはborrelidin産生が消滅。 borrelidin starter unitであるtrans-cyclopentane (1R,2R)-dicarboxylic acid (trans-1,2-CPDA)添加でborrelidin産生は回復し、wildよりも増えたりする。 よって、BorEはtrans-1,2-CPDA生合成に必須である。 borE productはO-succinylbenzoyl-CoA synthaseとchloromuconate cycloisomerasesに似ている。 これらはenolase superfamilyに属する酵素で、carboxylate基に隣接するCのanion形成を安定化する能力がある。 よってBorEは、trans-1,2-CPDA生合成においてputative intermediate(2-phospho-hepta-1,7-dioic acid)のcyclizationのために必要であると考えられている。 Related Reference ACC O34508 PmId PMID 11747447: Evolution of enzymatic activities in the enolase superfamily: functional assignment of unknown proteins in Bacillus subtilis and Escherichia coli as L-Ala-D/L-Glu epimerases. (Biochemistry. , 2001) PMID 11747448: Evolution of enzymatic activities in the enolase superfamily: crystal structures of the L-Ala-D/L-Glu epimerases from Escherichia coli and Bacillus subtilis. (Biochemistry. , 2001) Curator's comment: 126th(O34508) 26%, 1e-17 B.subtilis_ykfB L-Ala-D/L-Glu epimerase(EC 5.1.1.-) L-Ala-D/L-Glu epimerases活性測定あり。 その他dipeptidesのepimerizationもできる。 ACC Q44244 PmId PMID 14705949: Evolution of enzymatic activity in the enolase superfamily: functional studies of the 
- borF (Borre_00120, AJ580915 11980-11162, -): putative esterase. trans-1,2-CPDA; 2.2 modification addition of starter unit
  PMID 15112998: Biosynthesis of the angiogenesis inhibitor borrelidin by Streptomyces parvulus Tu4055: cluster analysis and assignment of functions. (Chem Biol. , 2004) Curator's comment: Borrelidin生合成gene clusterのクローニング。 borF: starter unit biosynthesis closest similar to Putative lysophospholipase homolog borF productは、starter unit(trans-1,2-CPDA)生合成において定義される役割を示唆するタンパクとの明らかな類似が見られない。 borF insertional inactivation mutantはborrelidin産生が消滅。 このmutantにtrans-1,2-CPDAを加えるとborrelidin産生は回復し、wildよりも増えたりする。 よって、BorFはtrans-1,2-CPDA生合成に必須である。 BorFはtrans-1,2-CPDA生合成経路において、BorC or BorDのどちらかがC2でketo基を還元してできたhydroxyl基のリン酸化をすると考えられている。 Related Reference ACC O35678 PmId PMID 9341166: cDNA cloning, tissue distribution, and identification of the catalytic triad of monoglyceride lipase. Evolutionary relationship to esterases, lysophospholipases, and haloperoxidases. (J Biol Chem. , 1997) Curator's comment: 352nd(O35678) 26%, 0.0001 Mouse_Mgll Monoglyceride lipase(EC 3.1.1.23) triglyceridesの加水分解、lipoprotein lipaseとしても活性あり。mutantよりactive sites決定。
- borG (Borre_00130, AJ580915 13611-11992, -): putative acyltransferase. trans-1,2-CPDA; 2.2 modification addition of starter unit
  PMID 15112998: Biosynthesis of the angiogenesis inhibitor borrelidin by Streptomyces parvulus Tu4055: cluster analysis and assignment of functions. (Chem Biol. , 2004) Curator's comment: Borrelidin生合成gene clusterのクローニング。 borG: starter unit biosynthesis closest similar to Acetolactate synthase, large subunit borG productは、starter unit(trans-1,2-CPDA)生合成において定義される役割を示唆するタンパクとの明らかな類似が見られない。 borG insertional inactivation mutantはborrelidin産生が1/10に減る。 このmutant株にtrans-1,2-CPDAを加えるとborrelidin産生レベルは増加し、wildより約15倍(wild+trans-1,2-CPDA添加の5倍)も多くなる。 よって、BorGはtrans-1,2-CPDA生合成の調節に関与しているかもしれない。 Related Reference ACC Q84H44 PmId PMID 12358600: Sulphoacetaldehyde acetyltransferase yields acetyl phosphate: purification from Alcaligenes defragrans and gene clusters in taurine degradation. (Biochem J. , 2003) Curator's comment: 50th(Q84H44) 29%, 5e-46 Alcaligenes defragrans_xsc Sulfoacetaldehyde acetyltransferase(EC 2.3.3.15) taurine (2-aminoethanesulphonate)からtransaminateされた2-sulphoacetaldehydeは、phosphate、thiamin diphosphate and Mg(2+) ionsの存在下でsulphite + acetyl phosphateへ変換されることを同定。 これを担う酵素をsulphoacetaldehyde acetyltransferase (Xsc; EC 2.3.1.-)とした。
- borH (Borre_00140, AJ580915 15659-13608, -): CoA-transferase family protein. trans-1,2-CPDA; 2.2 modification addition of starter unit
  PMID 15112998: Biosynthesis of the angiogenesis inhibitor borrelidin by Streptomyces parvulus Tu4055: cluster analysis and assignment of functions. (Chem Biol. , 2004) Curator's comment: Borrelidin生合成gene clusterのクローニング。 borH: starter unit biosynthesis closest similar to hypo borH productは、starter unit(trans-1,2-CPDA)生合成において定義される役割を示唆するタンパクとの明らかな類似が見られない。 borH insertional inactivation mutantはborrelidin産生が1/5以下に減る。 このmutant株にtrans-1,2-CPDAを加えるとborrelidin産生はほぼ回復。 以上から、BorHはtrans-1,2-CPDAの生合成によく関連しているかもしれないが、その役割まではわからない。 Family/Domain FD IPR003673 Curator's comment: [IPR003673] CoA-transferase family III (Family)
- borA1 (Borre_00150, AJ580915 16184-18814, +): polyketide synthase. 1.1 PKS
  note: Loading module (acyltransferase, acylcarrier protein)
  modules and substrates: 0
  domain order (lower case is inactive): AT - ACP
  PMID 15112998: Biosynthesis of the angiogenesis inhibitor borrelidin by Streptomyces parvulus Tu4055: cluster analysis and assignment of functions. (Chem Biol. , 2004) PMID 14651102: Evidence from engineered gene fusions for the repeated use of a module in a modular polyketide synthase. (Chem Commun (Camb). , 2003) PMID 25188840: In vitro analysis of carboxyacyl substrate tolerance in the loading and first extension modules of borrelidin polyketide synthase. (Biochemistry. , 2014) Curator's comment: [PMID: 15112998](2004) Borrelidin生合成gene clusterのクローニング。 borA1: PKS loading domain(AT-ACP) --- [PMID: 14651102](2003) 同じ人たちの先行する論文。 PKSの反復利用について報告している。 --- [PMID: 25188840](2014) 異種性発現、精製して得たBorA1(loading module)とBorA2(最初の伸長module)を用いて、それぞれの基質特異性を確認している。 BorA1はカルボキシ部分を含む基質を要求するが、BorA2は広い基質寛容を示した。
- borA2 (Borre_00160, AJ580915 18875-23590, +): polyketide synthase. 1.1 PKS
  note: Module 1 (b-ketoacyl-ACP-synthase, acyltransferase, ketoreductase, acylcarrier protein)
  modules and substrates: 1 malonyl-CoA
  domain order (lower case is inactive): KS - AT - KR - ACP
  PMID 15112998: Biosynthesis of the angiogenesis inhibitor borrelidin by Streptomyces parvulus Tu4055: cluster analysis and assignment of functions. (Chem Biol. , 2004) PMID 14651102: Evidence from engineered gene fusions for the repeated use of a module in a modular polyketide synthase. (Chem Commun (Camb). , 2003) PMID 25188840: In vitro analysis of carboxyacyl substrate tolerance in the loading and first extension modules of borrelidin polyketide synthase. (Biochemistry. , 2014) PMID 26501439: Engineering a Polyketide Synthase for In Vitro Production of Adipic Acid. (ACS Synth Biol. , 2016) PMID 26976746: Alteration of Polyketide Stereochemistry from anti to syn by a Ketoreductase Domain Exchange in a Type I Modular Polyketide Synthase Subunit. (Biochemistry. , 2016) Curator's comment: [PMID: 15112998](2004) Borrelidin生合成gene clusterのクローニング。 borA2: PKS module 1(KS-ATa-KR-ACP) --- [PMID: 14651102](2003) 同じ人たちの先行する論文。 PKSの反復利用について報告している。 --- [PMID: 25188840](2014) 異種性発現、精製して得たBorA1(loading module)とBorA2(最初の伸長module)を用いて、それぞれの基質特異性を確認している。 BorA1はカルボキシ部分を含む基質を要求するが、BorA2は広い基質寛容を示した。 --- [PMID: 26501439](2016) borrelidin PKSのmodule 1を土台として、アジピン酸を産生できるキメラPKSを作製している。 --- [PMID: 26976746](2016) ドナーKR domainとしてBor KR1を使用。
- borA3 (Borre_00170, AJ580915 23686-34188, +): polyketide synthase. 1.1 PKS
  note: Module 2 (b-ketoacyl-ACP-synthase, acyltransferase, dehydratase, ketoreductase, acylcarrier protein) and Module 3 (b-ketoacyl-ACP-synthase, acyltransferase, dehydratase, ketoreductase, acylcarrier protein)
  modules and substrates: 2 malonyl-CoA; 3 methylmalonyl-CoA
  domain order (lower case is inactive): KS - AT - DH - KR - ACP - KS - AT - DH - KR - ACP
  PMID 15112998: Biosynthesis of the angiogenesis inhibitor borrelidin by Streptomyces parvulus Tu4055: cluster analysis and assignment of functions. (Chem Biol. , 2004) PMID 14651102: Evidence from engineered gene fusions for the repeated use of a module in a modular polyketide synthase. (Chem Commun (Camb). , 2003) PMID 21472957: Stereoselectivity of isolated dehydratase domains of the borrelidin polyketide synthase: implications for cis double bond formation. (Chembiochem. , 2011) PMID 26501439: Engineering a Polyketide Synthase for In Vitro Production of Adipic Acid. (ACS Synth Biol. , 2016) Curator's comment: [PMID: 15112998](2004) Borrelidin生合成gene clusterのクローニング。 borA3: PKS modules 2 and 3(KS-ATa-DH-KR-ACP-KS-ATp-DH-KR-ACP) --- [PMID: 14651102](2003) 同じ人たちの先行する論文。 PKSの反復利用について報告している。 --- [PMID: 21472957](2011) Borrelidinはtrans(module 2)とcis(module 3)と両方の二重結合を持つ。 ACP結合中間体の代理基質としてSNAC thioesterを用いて、BorDH2とBorDH3のin vitroでの変換能力をみている。 BorDH2の代理基質として3-hydroxybutanoic acid SNAC thioesterを使ったとき、BorDH2は(3R)-だけで触媒してtrans産物を導いた。BorDH3ではどちらもほとんど変換できなかった。 BorDH3の代理基質として3-hydroxy-2-methylpentanoic acid SNAC thioesterを使ったとき、BorDH2とBorDH3は両方とも(2R3R)-をtrans産物に変換した。 この結果を受け、cis二重結合ができるメカニズムについていくつかの可能性を挙げている。 --- [PMID: 26501439](2016) borrelidin PKSのmodule 1を土台として、アジピン酸を産生できるキメラPKSを作製している。module 2のDH domainが導入されている。
- borA4 (Borre_00180, AJ580915 34224-39047, +): polyketide synthase. 1.1 PKS
  note: Module 4 (b-ketoacyl-ACP-synthase, acyltransferase, ketoreductase, acylcarrier protein)
  modules and substrates: 4 methylmalonyl-CoA
  domain order (lower case is inactive): KS - AT - KR - ACP
  PMID 15112998: Biosynthesis of the angiogenesis inhibitor borrelidin by Streptomyces parvulus Tu4055: cluster analysis and assignment of functions. (Chem Biol. , 2004) PMID 14651102: Evidence from engineered gene fusions for the repeated use of a module in a modular polyketide synthase. (Chem Commun (Camb). , 2003) Curator's comment: [PMID: 15112998](2004) Borrelidin生合成gene clusterのクローニング。 borA4: PKS module 4(KS-ATp-KR-ACP) --- [PMID: 14651102](2003) 同じ人たちの先行する論文。 PKSの反復利用について報告している。
- borA5 (Borre_00190, AJ580915 39044-45514, +): polyketide synthase. iterative; 1.1 PKS
  note: Module 5 (b-ketoacyl-ACP-synthase, acyltransferase, dehydratase, enoylreductase, ketoreductase, acylcarrier protein)
  modules and substrates: 5 methylmalonyl-CoA
  domain order (lower case is inactive): KS - AT - DH - ER - KR - ACP
  PMID 15112998: Biosynthesis of the angiogenesis inhibitor borrelidin by Streptomyces parvulus Tu4055: cluster analysis and assignment of functions. (Chem Biol. , 2004) PMID 14651102: Evidence from engineered gene fusions for the repeated use of a module in a modular polyketide synthase. (Chem Commun (Camb). , 2003) Curator's comment: [PMID: 15112998](2004) Borrelidin生合成gene clusterのクローニング。 borA5: PKS module 5(KS-ATp-DH-ER-KR-ACP) BorA5は反復性に使用され、3回のchain extensionを行う。 --- [PMID: 14651102](2003) 同じ人たちの先行する論文。 PKSの反復利用について報告している。 前後のgeneとのfusionを作製して実験しており、cluster以外のPKS関連moduleの存在や、borA5のコピーが3つあって行われている見込みはなさそう。
- borA6 (Borre_00200, AJ580915 45514-50742, +): polyketide synthase. 1.1 PKS
  note: Module 8 (b-ketoacyl-ACP-synthase, acyltransferase, ketoreductase, acylcarrier protein, thioesterase)
  modules and substrates: 6 malonyl-CoA
  domain order (lower case is inactive): KS - AT - KR - ACP - TE
  PMID 15112998: Biosynthesis of the angiogenesis inhibitor borrelidin by Streptomyces parvulus Tu4055: cluster analysis and assignment of functions. (Chem Biol. , 2004) PMID 14651102: Evidence from engineered gene fusions for the repeated use of a module in a modular polyketide synthase. (Chem Commun (Camb). , 2003) Curator's comment: [PMID: 15112998](2004) Borrelidin生合成gene clusterのクローニング。 borA6: PKS module 8(KS-ATa-KR-ACP-TE) module5に反復がある分を数に入れて8になっている。 --- [PMID: 14651102](2003) 同じ人たちの先行する論文。 PKSの反復利用について報告している。
- borI (Borre_00210, AJ580915 50739-52019, +): putative cytochrome P450. nitrile; 3.3 modification reduction
  PMID 15112998: Biosynthesis of the angiogenesis inhibitor borrelidin by Streptomyces parvulus Tu4055: cluster analysis and assignment of functions. (Chem Biol. , 2004) PMID 15186422: Biosynthesis of the angiogenesis inhibitor borrelidin by Streptomyces parvulus Tu4055: insights into nitrile formation. (Mol Microbiol. , 2004) Curator's comment: [PMID: 15112998](2004) Borrelidin生合成gene clusterのクローニング。 borI: nitrile biosynthesis --- [PMID: 15186422](2004) borI はcytochrome P450 monooxygenaseをコードする。 C12-nitrile部分の形成に関与。 borIの不活化でborrelidin非産生、C12でnitrile基→methyl基になった12-desnitrile-12-methyl-borrelidinを蓄積。この産物は、borrelidin starter unit合成不全であるS. parvulus mutant(borE-, borI+, borJ+)においてborrelidinに変換可能。 また、Streptomyces albus J1074においてはborIとborJを共に発現したときに12-desnitrile-12-methyl-borrelidin→borrelidinへの変換が可能で、dehydrogenaseをコードするとされるborKが同時に発現されると、より効率的であった。 Related Reference ACC Q59831 PmId PMID 7557483: Cloning, characterization and expression of the gene encoding cytochrome P-450sca-2 from Streptomyces carbophilus involved in production of pravastatin, a specific HMG-CoA reductase inhibitor. (Gene. , 1995) Curator's comment: 11th(Q59831) 38%, 7e-73 Streptomyces carbophilus_CYP105A3 Cytochrome P450(Cytochrome P450 sca-2) Pravastatin(高コレステロール血症薬)は、ML-236B-NaをStreptomyces carbophilusのcytochrome P-450sca (CytP-450sca) monooxygenase systemによって水酸化することによってつくられる(青カビ(Penicillium citrinum)を用いてML-236Bメバスタチンを生産し、これをStreptomyces carbophilusにより水酸化する二段階発酵法)。P-450sca (CytP-450sca) monooxygenase systemの遺